MNXR149237: R05512

Reaction: alpha-D-glucose 1-phosphate + Amino group donor + NTP + Activated methyl group = NDP-N-methyl-L-glucosamine + phosphate
Not balanced or not checked.
Compounds:
- alpha-D-glucose 1-phosphate (MNXM1364214; chebi:58601), C6H11O9P, charge -2, SMILES O=P([O-])([O-])O[C@H]1O[C@H](CO)[C@@H](O)[C@H](O)[C@H]1O
- Amino group donor (MNXM7060; keggC:C11349)
- NTP (MNXM729018; seedM:cpd00173), C5H9O13P3*, charge -3, SMILES [*][C@@H]1O[C@H](COP(=O)([O-])OP(=O)([O-])OP(=O)([O-])O)[C@@H](O)[C@H]1O
- Activated methyl group (MNXM730259; seedM:cpd13342)
- NDP-N-methyl-L-glucosamine (MNXM7590; chebi:7429), C12H24NO14P2*, charge 0, SMILES [*][C@@H]1O[C@H](COP(=O)(O)OP(=O)(O)O[C@H]2O[C@@H](CO)[C@H](O)[C@@H](O)[C@@H]2NC)[C@@H](O)[C@H]1O
- phosphate (MNXM9; chebi:43474), HO4P, charge -2, SMILES [H]OP(=O)([O-])[O-]

The same reaction in each source database:
- ModelSEED rxn06928 (R05512): Glucose-1-phosphate + NTP + Activated methyl group + Amino group donor = Phosphate + NDP-N-methyl-L-glucosamine
